Glycolysis / Gluconeogenesis in Chlamydomonas reinhardtii
Subsystem of iRC1080, a genome-scale metabolic model of Chlamydomonas reinhardtii. It holds 31 reactions and 25 genes.

- Alpha-D-glucose <-> D-Glucose in the cytosol. Aldose 1-epimerase (EC 5.1.3.3), encoded by CRv4_Au5_s6_g12637_t1.
- ATP + D-Glucose -> ADP + Beta D glucose 6 phosphate + H+ in the cytosol. Glucokinase, encoded by CRv4_Au5_s1_g1623_t1 or CRv4_Au5_s2_g9153_t1.
- Alpha-D-glucose 6 phosphate <-> Beta D glucose 6 phosphate in the cytosol. Glucose-6-phosphate isomerase (EC 5.3.1.9, 5.1.3.15), encoded by CRv4_Au5_s3_g10657_t3.
- Beta D glucose 6 phosphate <-> Beta-D-Fructose 6-phosphate in the cytosol. Glucose-6-phosphate isomerase (g6p-B) (EC 5.3.1.9), encoded by CRv4_Au5_s3_g10657_t3.
- Alpha-D-glucose 6 phosphate <-> Beta-D-Fructose 6-phosphate in the cytosol. Glucose-6-phosphate isomerase (g6p-A) (EC 5.3.1.9), encoded by CRv4_Au5_s3_g10657_t3.
- 3-Phospho-D-glyceroyl phosphate + H2O -> 3-Phospho-D-glycerate + H+ + Phosphate in the cytosol. Acylphosphatase (EC 3.6.1.7), encoded by CRv4_Au5_s12_g3901_t1.
- D-Glycerate 2-phosphate <-> 3-Phospho-D-glycerate in the cytosol. Phosphoglycerate mutase (EC 5.4.2.1, 5.4.2.11, 5.4.2.12), encoded by CRv4_Au5_s10_g840_t1 or CRv4_Au5_s12_g3446_t1 or CRv4_Au5_s12_g3612_t1 or CRv4_Au5_s3_g10489_t1 or CRv4_Au5_s3_g10792_t1 or CRv4_Au5_s6_g12839_t2.
- Ethanol + PQQ (Pyrroloquinoline-quinone) oxidized form -> Acetaldehyde + H+ + PQQ (pyrroloquinoline-quinone) reduced form in the peroxisome/glyoxysome. Alcohol dehydrogenase, encoded by CRv4_Au5_s27_g10026_t1.
- H+ + PQQ (Pyrroloquinoline-quinone) oxidized form <-> PQQ (pyrroloquinoline-quinone) reduced form in the peroxisome/glyoxysome. Pyrroloquinoline-quinone maintenance, no gene assigned.
- D-Glycerate 2-phosphate <-> H2O + Phosphoenolpyruvate in the cytosol. Enolase (EC 4.2.1.11), encoded by CRv4_Au5_s12_g3334_t1.
- Beta-D-Fructose 1,6-bisphosphate <-> Dihydroxyacetone phosphate + Glyceraldehyde 3-phosphate in the flagellum. Fructose-bisphosphate aldolase, flagellar (EC 4.1.2.13), encoded by CRv4_Au5_s2_g8669_t1 or CRv4_Au5_s2_g9116_t1.
- Glyceraldehyde 3-phosphate + NAD+ + Phosphate <-> 3-Phospho-D-glyceroyl phosphate + H+ + NADH in the flagellum. Glyceraldehyde-3-phosphate dehydrogenase (NAD). flagellar (EC 1.2.1.12, 1.2.1.59), encoded by CRv4_Au5_s7_g14516_t1.
- Beta-D-Fructose 1,6-bisphosphate <-> Dihydroxyacetone phosphate + Glyceraldehyde 3-phosphate in the mitochondria. Fructose-bisphosphate aldolase, mitochondria (EC 4.1.2.13), encoded by CRv4_Au5_s2_g8669_t1 or CRv4_Au5_s5_g12035_t1.
- Glyceraldehyde 3-phosphate + NAD+ + Phosphate <-> 3-Phospho-D-glyceroyl phosphate + H+ + NADH in the mitochondria. Glyceraldehyde 3-phosphate dehydrogenase (NAD), mitochondria (EC 1.2.1.12, 1.2.1.59), encoded by CRv4_Au5_s12_g2782_t1.
- 3-Phospho-D-glyceroyl phosphate + H+ + NADH -> Glyceraldehyde 3-phosphate + NAD+ + Phosphate in the cytosol. Glyceraldehyde-3-phosphate dehydrogenase (EC 1.2.1.12, 1.2.1.59), encoded by CRv4_Au5_s7_g14516_t1.
- Alpha-D-glucose + ATP -> ADP + Alpha-D-glucose 6 phosphate + H+ in the cytosol. Glucokinase/hexokinase (glc-A) (EC 2.7.1.1, 2.7.1.2), encoded by CRv4_Au5_s1_g1623_t1 or CRv4_Au5_s2_g9153_t1.
- D-Glucose 1-phosphate <-> Alpha-D-glucose 6 phosphate in the cytosol. Phosphoglucomutase (EC 5.4.2.2, 5.4.2.5), encoded by CRv4_Au5_s1_g1224_t1 or CRv4_Au5_s13_g5035_t2.
- Alpha-D-glucose + ATP -> ADP + Alpha-D-glucose 6 phosphate + H+ in the chloroplast. Glucokinase/hexokinase, chloroplast (glc-A) (EC 2.7.1.1, 2.7.1.2), encoded by CRv4_Au5_s1_g1623_t1 or CRv4_Au5_s2_g9153_t1.
- Alpha-D-glucose 6 phosphate <-> Beta D glucose 6 phosphate in the chloroplast. Glucose-6-phosphate isomerase, chloroplast (EC 5.3.1.9, 5.1.3.15), encoded by CRv4_Au5_s3_g10657_t3.
- Beta D glucose 6 phosphate <-> Beta-D-Fructose 6-phosphate in the chloroplast. Glucose-6-phosphate isomerase, chloroplast (g6p-B) (EC 5.3.1.9), encoded by CRv4_Au5_s3_g10657_t3.
- ATP + Beta-D-Fructose 6-phosphate -> ADP + Beta-D-Fructose 1,6-bisphosphate + H+ in the chloroplast. Phosphofructokinase (EC 2.7.1.11), encoded by CRv4_Au5_s12_g4129_t1 or CRv4_Au5_s6_g12654_t1.
- Beta-D-Fructose 1,6-bisphosphate <-> Dihydroxyacetone phosphate + Glyceraldehyde 3-phosphate in the chloroplast. Fructose-bisphosphate aldolase (EC 4.1.2.13), encoded by CRv4_Au5_s1_g1108_t1 or CRv4_Au5_s2_g8669_t1.
- Glyceraldehyde 3-phosphate + NAD+ + Phosphate <-> 3-Phospho-D-glyceroyl phosphate + H+ + NADH in the chloroplast. Glyceraldehyde 3-phosphate dehydrogenase (NAD) (EC 1.2.1.12, 1.2.1.59), encoded by CRv4_Au5_s1_g1191_t1 and CRv4_Au5_s12_g2782_t1.
- 3-Phospho-D-glyceroyl phosphate + H2O -> 3-Phospho-D-glycerate + H+ + Phosphate in the chloroplast. Acylphosphatase, chloroplast (EC 3.6.1.7), encoded by CRv4_Au5_s12_g3901_t1.
- Alpha-D-glucose 6 phosphate <-> Beta-D-Fructose 6-phosphate in the chloroplast. Glucose-6-phosphate isomerase, chloroplast (g6p-A) (EC 5.3.1.9), encoded by CRv4_Au5_s3_g10657_t3.
- D-Glucose 1-phosphate <-> Alpha-D-glucose 6 phosphate in the chloroplast. Phosphoglucomutase, chloroplast (EC 5.4.2.2, 5.4.2.5), encoded by CRv4_Au5_s13_g5035_t1.
- ATP + D-Glucose -> ADP + Beta D glucose 6 phosphate + H+ in the chloroplast. Glucokinase/hexokinase, chloroplast (glc-B), encoded by CRv4_Au5_s1_g1623_t1 or CRv4_Au5_s2_g9153_t1.
- 3-Phospho-D-glycerate <-> D-Glycerate 2-phosphate in the flagellum. Phosphoglycerate mutase, flagellar (EC 5.4.2.1, 5.4.2.11, 5.4.2.12), encoded by CRv4_Au5_s10_g840_t1 or CRv4_Au5_s12_g3446_t1 or CRv4_Au5_s12_g3612_t1 or CRv4_Au5_s3_g10489_t1 or CRv4_Au5_s3_g10792_t1 or CRv4_Au5_s6_g12839_t2.
- D-Glycerate 2-phosphate <-> H2O + Phosphoenolpyruvate in the flagellum. Enolase, flagellar (EC 4.2.1.11), encoded by CRv4_Au5_s12_g3334_t1.
- 3-Phospho-D-glycerate <-> D-Glycerate 2-phosphate in the mitochondria. Phosphoglycerate mutase, mitochondria (EC 5.4.2.1, 5.4.2.11, 5.4.2.12), encoded by CRv4_Au5_s10_g840_t1 or CRv4_Au5_s12_g3446_t1 or CRv4_Au5_s12_g3612_t1 or CRv4_Au5_s3_g10489_t1 or CRv4_Au5_s3_g10792_t1 or CRv4_Au5_s6_g12839_t2.
- D-Glycerate 2-phosphate <-> H2O + Phosphoenolpyruvate in the mitochondria. Enolase, mitochondria (EC 4.2.1.11), encoded by CRv4_Au5_s12_g3334_t1.